MNXR183239: Acetyl-CoA:N-hydroxyarylamine O-acetyltransferase

Reaction: acetyl-CoA (MNXM1104266) + N-Hydroxyarylamine (MNXM587757) = CoA (MNXM727276) + N-Acetoxyarylamine (MNXM727414)
Not balanced or not checked.

The same reaction in each source database:
- ModelSEED rxn39896 (Acetyl-CoA:N-hydroxyarylamine O-acetyltransferase): Acetyl-CoA + N-Hydroxyarylamine = CoA + N-Acetoxyarylamine
